Organism: Gemmatimonas aurantiaca (strain DSM 14586 / JCM 11422 / NBRC 100505 / T-27)

Member: Elongation factor P, gene efp (GAU_2111), UniProt C1A9H6
  Location: Cytoplasm
  Function: Involved in peptide bond synthesis. Stimulates efficient translation and peptide-bond synthesis on native or reconstituted 70S ribosomes in vitro. Probably functions indirectly by altering the affinity of the ribosome for aminoacyl-tRNA, thus increasing their reactivity as acceptors for peptidyl transferase.
  Evidence for the pathway: by sequence model

Pathway: polypeptide chain elongation (protein biosynthesis) in Gemmatimonas aurantiaca (strain DSM 14586 / JCM 11422 / NBRC 100505 / T-27).
